Epigenetically inactivated RASSF1A as a tumor biomarker
Epigenetically inactivated RASSF1A as a tumor biomarker. Dora Raos, et al. Bosn J Basic Med Sci. 2021 Aug;21(4):386-397. PMC8292865, F2

Impact of epigenetic inactivation of RASSF1A to cell signaling pathways. Red arrows represent disturbed or deactivated, while green ones represent activated signaling pathways. When expressed normally, RASSF1A causes repression of cyclin A2 and cyclin D1, which results in cell cycle arrest. RASSF1A also modulates apoptosis. Interactions of RASSF1A with K-Ras activates the MST2-LATS1 apoptotic pathway, i.e., RASSF1A modulates the RAF-1 activity due to competition with MST2 for RAF-1 binding. Also, the interaction of RASSF1A with K-Ras, enhances the interaction of RASSF1A and MOAP-1, promoting RASSF1A’s ability to induce BAX translocation to the mitochondria and cell death. RASSF1A binds to MST1/2 with adaptor protein WW45 that causes phosphorylation, respectively, leading to YAP phosphorylation and inhibition. Additionally, RASSF1A plays an important role in microtubule stability, by inhibiting HDAC6 (histone deacetylase 6), which results in an increase of acetylated microtubules, that are more stable. RASSF1A binds to microtubule-associated proteins (MAPs) which regulate microtubule stability. If RASSF1A is epigenetically inactivated, it causes microtubule instability, repression of apoptosis, and progression of the cell cycle, which favors tumorigenesis

Automatic matches of the figure's words to Homo sapiens gene names (unchecked): MOAP1, BAX, MST1, DAXX, CCNA2, CDC20, APC
